Text mining of the figure suggests these Homo sapiens genes: CD4, G6PD, PFKFB3

Caption: Different redox state between naïve CD4+ T cell and synovium in rheumatoid arthritis. In naïve CD4+ T cell of rheumatoid arthritis patients, glucose shunting into pentose phosphate pathway due to the change of metabolic key enzymes (PFKFB3 and G6PD) activity leads to a special microenvironment characterized by low ATP, high reducing equivalences (GSH and NADPH) and exhausted ROS. Whether glutaminolysis is associated with this remains to unclear. In contrast, synovium of patients experienced oxidative stress and abnormal aerobic glycolysis that result from hypoxia in the joint. These two split situation destruct joints together by the integration of up-regulated TKS5 in naïve CD4+ T cell and high lactates in synovium.
Paper: Reactive Oxygen Species in Autoimmune Cells: Function, Differentiation, and Metabolism. Weiji Lin, et al. Front Immunol. 2021;12:635021. PMC7946999, F3
Pathway figure: Different redox state between naïve CD4+ T cell and synovium in rheumatoid arthritis
